Reaction: 1,2-Diacyl-sn-glycerol(16:1(9Z)/16:0) + Digalactosyl-diacylglycerol(20:5(5Z,8Z,11Z,14Z,17Z)/16:0) = 1,2-Diacyl-3-O-galactosyl-sn-glycerol(16:1(9Z)/16:0) + 1,2-Diacyl-3-O-galactosyl-sn-glycerol(20:5(5Z,8Z,11Z,14Z,17Z)/16:0)
Not balanced or not checked.
Compounds:
- 1,2-Diacyl-sn-glycerol(16:1(9Z)/16:0) (MNXM1091520; biggM:12dgr1619Z160)
- Digalactosyl-diacylglycerol(20:5(5Z,8Z,11Z,14Z,17Z)/16:0) (MNXM1092844; biggM:dgdg205n3160)
- 1,2-Diacyl-3-O-galactosyl-sn-glycerol(16:1(9Z)/16:0) (MNXM1093366; biggM:mgdg1619Z160)
- 1,2-Diacyl-3-O-galactosyl-sn-glycerol(20:5(5Z,8Z,11Z,14Z,17Z)/16:0) (MNXM1093377; biggM:mgdg205n3160)

The same reaction in each source database:
- BiGG: 1,2-Diacyl-sn-glycerol(16:1(9Z)/16:0) + Digalactosyl-diacylglycerol(20:5(5Z,8Z,11Z,14Z,17Z)/16:0) = 1,2-Diacyl-3-O-galactosyl-sn-glycerol(16:1(9Z)/16:0) + 1,2-Diacyl-3-O-galactosyl-sn-glycerol(20:5(5Z,8Z,11Z,14Z,17Z)/16:0)

Names: Galactolipid galactosyltransferase(20:5(5Z,8Z,11Z,14Z,17Z)/16:0)

Source identifiers: BiGG GGGT_EPA_PALM_3_h
MetaNetX MNXR157635
